3,3'-Dichlorobenzidine
Mus musculus, Comparative Toxicogenomics Database, MeSH D015101

Interactions in context:
- CYP4B1 protein results in increased metabolism of 3,3'-Dichlorobenzidine (PMID 9310344)
- lauric acid inhibits the reaction [CYP4B1 protein results in increased metabolism of 3,3'-Dichlorobenzidine] (PMID 9310344)
